Automatic matches of the figure's words to Homo sapiens gene names (unchecked): CERS1, LPA, PGP, PC

Caption: Possible metabolic pathway maps associated with the lipid biomarkers in dampness-heat induced diarrhea and dampness-heat induced diarrhea with PD treatment. Biomarkers in blue are those increased in the control-model. Biomarkers in red are those decreased biomarkers in the control-model. The up arrows represent biomarkers which were significantly increased after PD treatment. The down arrows represent the biomarkers which were significantly decreased after PD treatment. The circles represent biomarkers which were not significantly changed after PD treatment.
Paper: Pulsatilla Decoction Can Treat the Dampness-Heat Diarrhea Rat Model by Regulating Glycerinphospholipid Metabolism Based Lipidomics Approach. Yong-li Hua, et al. Front Pharmacol. 2020;11:197. PMC7064006, F13
Pathway figure: Possible metabolic pathway maps associated with the lipid biomarkers in dampness-heat induced diarrhea and dampness-heat induced diarrhea with PD treatment
